Biosynthetic Pathway and the Potential Role of Melatonin at Different Abiotic Stressors and Developmental Stages in Tolypocladium guangdongense
Biosynthetic Pathway and the Potential Role of Melatonin at Different Abiotic Stressors and Developmental Stages in Tolypocladium guangdongense . Gangzheng Wang, et al. Front Microbiol. 2021;12:746141. PMC8533646, F4

The hypothesized pathway of melatonin biosynthesis in T. guangdongense. 5HTryp, 5-Hydroxytryptophan; NAT, N-acetyltryptamine; NAS, N-acetylserotonin; 5MT, 5-methoxytryptamine; AADC, aromatic-L-amino-acid decarboxylase; TDC, tryptophan decarboxylase; TPH, tryptophan 5-hydroxylase; T5H, tryptamine 5-hydroxylase; SNAT, serotonin N-acetyltransferase; ASMT, acetylserotonin O-methyltransferase; Full line represent the main procedures; colors, the higher degrees of red or green indicate the more or less levels of the intermediate contents, respectively.
